Class: enzyme

Members:
1. calcium/calmodulin dependent serine protein kinase: CASK (calcium/calmodulin dependent serine protein kinase)

Target family: CASK family